RDN5-5 (SGD:S000029710)
Organism: Saccharomyces cerevisiae S288C
Type: Gene Ontology causal activity model

Annotated activities:
- RDN5-5 acts in cytoplasmic translation [PMID 16047201]
- RDN5-5 has structural constituent of ribosome [PMID 16047201]
Other statements:
- RDN5-5 (part of cytosolic large ribosomal subunit) [PMID 16047201]